G-alpha proteins (guanine-nucleotide binding proteins, alpha type)
Signalling relations curated in SPIKE. Organism: Homo sapiens.
the alpha subunits fall into four classes: Gs containing Gas and Gaolf; Gi containing Gail-3, Gatl-2, Gagust, Gao, and Gaz; Gq containing Gaq, Gall,
GQ14, and Gal6; and G12 containing Gal2 and Gal3

- Family with members: G-alpha (12), G-alpha (I), G-alpha (Q), G-alpha (s)
- Member of: G-proteins (family); heterotrimeric G-proteins/C (complex)